# Plant-pathogen interaction
KEGG reference pathway map04626
Class: Organismal Systems > Environmental adaptation

Plants lack animal-like adaptive immunity mechanisms, and therefore have evolved a specific system with multiple layers against invading pathogens. The primary response includes the perception of pathogens by cell-surface pattern-recognition receptors (PRRs) and is referred to as PAMP-triggered immunity (PTI). Activation of FLS2 and EFR triggers MAPK signaling pathway that activates defense genes for antimictobial compounds. The increase in the cytosolic Ca2+ concentration is also a regulator for production of reactive oxygen species and localized programmed cell death/hypersensitive response. The secondary response is called effector-triggered immunity (ETI). Pathogens can acquire the ability to suppress PTI by directly injecting effector proteins into the plant cell through secretion systems. In addition, pathogens can manipulate plant hormone signaling pathways to evade host immune responses using coronatine toxin. Some plants possess specific intracellular surveillance proteins (R proteins) to monitor the presence of pathogen virulence proteins. This ETI occurs with localized programmed cell death to arrest pathogen growth, resulting in cultivar-specific disease resistance.

## Interactions and regulation
  Key: -> activation, -| inhibition, => induced expression, =| repressed expression, --- binding, -+- dissociation, ..> indirect effect, -/- lost interaction, ... state change.
  AVR9 --- CF9 (indirect effect)
  CF9 -> CPK (phosphorylation, indirect effect)
  CPK -> RBOH (phosphorylation)
  fliC -> FLS2 (binding/association)
  FLS2 --- BAK1/SERK4; CNGC
  Calcium cation -> CALM/CML; CPK; RBOH
  Calcium cation -> MPK4; MPK3/MPK6 (indirect effect)
  CALM/CML -> NOA1
  MPK4 -> WRKY25/WRKY33 (indirect effect)
  MPK3/MPK6 -> WRKY29/WRKY22 (indirect effect)
  FLS2 -> MEKK1
  MEKK1 -> MPK4 (indirect effect)
  MEKK1 -> MAP2K1; MKK4_5 (phosphorylation)
  MKK4_5 -> MPK3/MPK6 (phosphorylation)
  MAP2K1 -> MPK4 (phosphorylation)
  MAP2K1 -> MPK3/MPK6 (indirect effect)
  tuf -> EFR (binding/association)
  EFR -> MEKK1
  BAK1/SERK4 --- EFR
  ospF -| MPK3/MPK6 (dephosphorylation)
  K13465 -> EIX1_2 (binding/association)
  AVR2 --- CF2
  AVR2 -| RCR3
  RCR3 --- CF2
  AVR4 -> CF4 (binding/association)
  avrPto1 --- PTO
  PTO --- PRF
  PTO -> PTI4; PTI5; PTI6
  PTO -> PTI1 (phosphorylation)
  hopAB --- PTO
  avrRpm1 -> RIN4 (phosphorylation)
  RIN4 --- RPM1
  RPM1 -> the complex of HSP90B/HSP90A + SUGT1 + RAR1 (indirect effect)
  cvaA group (cvaA, cvaB, tolC, raxST) -> XA21 (binding/association)
  avrXccC -> RIN4 (phosphorylation)
  avrRpt2 -| RIN4
  RIN4 -> RPS2 (dissociation)
  RPS2 -> the complex of HSP90B/HSP90A + SUGT1 + RAR1 (indirect effect)
  avrPphB -| PBS1
  PBS1 -> RPS5
  yopJ -> the complex of SUGT1 + PIK1
  avrRps4 -> the complex of RPS4 + EDS1
  avrBs3 => BS3; UPA20
  popP2 -> RRS1
  xopD -| MYB30
  MYB30 => KCS; ECI3
  CTSF -> RRS1
  A10 -> MLA10
  MLA10 -| WRKY1/WRKY2
  AvrL567 -> L6

## Orthologs on the map
  glycerol kinase (glpK, GK, K00864) [EC 2.7.1.30]: human GK, GK2, GK3; budding yeast GUT1; E. coli glpK
  endo-1,4-beta-xylanase (Xyn, EIX, K01181) [EC 3.2.1.8]
  cathepsin F (CTSF, K01373) [EC 3.4.22.41]: human CTSF
  calmodulin (CALM, K02183): human CALML6, CALML5, CALM1, CALM2, CALM3, CALML3, CALML4; budding yeast CMD1
  elongation factor Tu (tuf, TUFM, K02358): human TUFM; budding yeast TUF1; E. coli tufA, tufB
  flagellin (fliC, hag, K02406): E. coli fliC
  molecular chaperone HtpG (HSP90A, htpG, K04079): human HSP90AA1, HSP90AB1; budding yeast HSC82, HSP82; E. coli htpG
  mitogen-activated protein kinase kinase 1 (MAP2K1, MEK1, K04368) [EC 2.7.12.2]: human MAP2K1
  cyclic nucleotide gated channel, plant (CNGC, K05391)
  YopJ protease family (yopJ, K08598)
  heat shock protein 90kDa beta (HSP90B, TRA1, K09487): human HSP90B1
  outer membrane protein (tolC, bepC, K12340): E. coli tolC
  suppressor of G2 allele of SKP1 (SUGT1, SGT1, K12795): human SUGT1; budding yeast SGT1
  membrane fusion protein (cvaA, mchE, K13408)
  ATP-binding cassette, subfamily B, bacterial CvaB/MchF/RaxB (cvaB, mchF, K13409)
  calcium-dependent protein kinase (CPK, K13412) [EC 2.7.11.1]
  mitogen-activated protein kinase kinase 4/5 (MKK4_5, K13413) [EC 2.7.12.2]
  mitogen-activated protein kinase kinase kinase 1 (MEKK1, K13414) [EC 2.7.11.25]
  brassinosteroid insensitive 1-associated receptor kinase 1 (BAK1, K13416) [EC 2.7.10.1, 2.7.11.1]
  somatic embryogenesis receptor kinase 4 (SERK4, BKK1, K13417) [EC 2.7.10.1, 2.7.11.1]
  LRR receptor-like serine/threonine-protein kinase FLS2 (FLS2, K13420) [EC 2.7.11.1]
  WRKY transcription factor 25 (WRKY25, K13423)
  WRKY transcription factor 33 (WRKY33, K13424)
  WRKY transcription factor 22 (WRKY22, K13425)
  WRKY transcription factor 29 (WRKY29, K13426)
  nitric oxide-associated protein 1, plant (NOA1, K13427)
  LRR receptor-like serine/threonine-protein kinase EFR (EFR, K13428) [EC 2.7.11.1]
  chitin elicitor receptor kinase 1 (CERK1, K13429)
  serine/threonine-protein kinase PBS1 (PBS1, K13430) [EC 2.7.11.1]
  pathogenesis-related genes transcriptional activator PTI4 (PTI4, K13432)
  pathogenesis-related genes transcriptional activator PTI5 (PTI5, K13433)
  pathogenesis-related genes transcriptional activator PTI6 (PTI6, K13434)
  serine/threonine-protein kinase Pto (PTO, K13435)
  pto-interacting protein 1 (PTI1, K13436) [EC 2.7.11.1]
  receptor kinase-like protein (XA21, K13437)
  cysteine protease avirulence protein AvrRpt2 (avrRpt2, K13439) [EC 3.4.22.-]
  cysteine protease avirulence protein AvrPphB (avrPphB, K13440) [EC 3.4.22.-]
  cysteine protease (RCR3, K13441)
  race-specific elicitor A9 (AVR9, K13445)
  disease resistance protein (CF9, K13446)
  respiratory burst oxidase (RBOH, K13447) [EC 1.6.3.-, 1.11.1.-]
  calcium-binding protein CML (CML, K13448)
  pathogenesis-related protein 1 (PR1, K13449)
  phosphothreonine lyase (ospF, mkaD, K13450) [EC 4.2.3.-]
  type III effector protein AvrPto1 (avrPto1, K13451)
  effector protein HopAB (hopAB, avrPtoB, K13452) [EC 6.3.2.-]
  disease resistance protein (PRF, K13453)
  type III effector protein AvrRpm1 (avrRpm1, K13454)
  avirulence protein (avrXccC, avrB, K13455)
  RPM1-interacting protein 4 (RIN4, K13456)
  disease resistance protein RPM1 (RPM1, RPS3, K13457)
  disease resistance protein (RAR1, K13458)
  disease resistance protein RPS2 (RPS2, K13459)
  disease resistance protein RPS5 (RPS5, K13460)
  EIX receptor 1/2 (EIX1_2, K13466)
  Avr2 protein (AVR2, K13467)
  disease resistance protein (CF2, K13468)
  race-specific elicitor A4 (AVR4, K13469)
  disease resistance protein (CF4, K13470)
  disease resistance protein (CF5, K13471)
  sulfotransferase (raxST, K13472)
  chitin elicitor-binding protein (CEBIP, K13473)
  AvrA10 protein (A10, K13474)
  R protein MLA10 (MLA10, K13475)
  AvrL567 protein (AvrL567, K13476)
  R protein L6 (L6, K13477)
  type III effector protein PopP2 (popP2, K13478)
  mitogen-activated protein kinase 6 (MPK6, K14512) [EC 2.7.11.24]
  3-ketoacyl-CoA synthase (KCS, K15397) [EC 2.3.1.199]
  senescence-induced receptor-like serine/threonine-protein kinase (FRK1, K16224)
  disease resistance protein RRS1 (RRS1, K16225)
  disease resistance protein RPS4 (RPS4, K16226)
  WRKY transcription factor 1 (WRKY1, K18834)
  WRKY transcription factor 2 (WRKY2, K18835)
  pathogen-induced protein kinase (PIK1, K18873)
  type III effector protein AvrRps4 (avrRps4, K18874)
  enhanced disease susceptibility 1 protein (EDS1, K18875)
  type III effector protein AvrBs3 (avrBs3, K18876)
  disease resistance protein (BS3, K18877)
  BHLH transcription factor Upa20 (UPA20, K18878)
  type III effector protein XopD (xopD, K18879)
  Delta3-Delta2-enoyl-CoA isomerase (ECI3, HCD1, K18880) [EC 5.3.3.8]
  mitogen-activated protein kinase 3 (MPK3, K20536) [EC 2.7.11.24]
  mitogen-activated protein kinase 4 (MPK4, K20600) [EC 2.7.11.24]
  transcription factor MYB30 (MYB30, K23865)
  effector protein HopD2 (hopD2, K23866) [EC 3.1.3.48]
  cyclic nucleotide gated channel 17 (CNGC17, K27629)

## Compounds
  Hydrogen peroxide (C00027)
  Calcium cation (C00076)
  Nitric oxide (C00533)
  Superoxide (C00704)
  Hydroxyl radical (C16844)

## Related pathways
  Bacterial secretion system (map03070)
  Endocytosis (map04144)

## References
  Zipfel C. Pattern-recognition receptors in plant innate immunity. Curr Opin Immunol 20:10-6 (2008) doi:10.1016/j.coi.2007.11.003
  Chinchilla D et al. One for all: the receptor-associated kinase BAK1. Trends Plant Sci 14:535-41 (2009) doi:10.1016/j.tplants.2009.08.002
  Boller T and He SY. Innate immunity in plants: an arms race between pattern recognition receptors in plants and effectors in microbial pathogens. Science 324:742-4 (2009) doi:10.1126/science.1171647
  Ma W et al. Cyclic nucleotide gated channels and related signaling components in plant innate immunity. Plant Signal Behav 4:277-82 (2009) doi:10.4161/psb.4.4.8103
  Asai T et al. MAP kinase signalling cascade in Arabidopsis innate immunity. Nature 415:977-83 (2002) doi:10.1038/415977a
  Zipfel C and Felix G. Plants and animals: a different taste for microbes? Curr Opin Plant Biol 8:353-60 (2005) doi:10.1016/j.pbi.2005.05.004
  He P et al. Elicitation and suppression of microbe-associated molecular pattern-triggered immunity in plant-microbe interactions. Cell Microbiol 9:1385-96 (2007) doi:10.1111/j.1462-5822.2007.00944.x
  de Wit PJ. How plants recognize pathogens and defend themselves. Cell Mol Life Sci 64:2726-32 (2007) doi:10.1007/s00018-007-7284-7
  Chisholm ST et al. Host-microbe interactions: shaping the evolution of the plant immune response. Cell 124:803-14 (2006) doi:10.1016/j.cell.2006.02.008
  McHale L et al. Plant NBS-LRR proteins: adaptable guards. Genome Biol 7:212 (2006) doi:10.1186/gb-2006-7-4-212
  Dangl JL and Jones JD. Plant pathogens and integrated defence responses to infection. Nature 411:826-33 (2001) doi:10.1038/35081161
  Jones JD and Dangl JL. The plant immune system. Nature 444:323-9 (2006) doi:10.1038/nature05286
  da Cunha L et al. Innate immunity in plants: a continuum of layered defenses. Microbes Infect 8:1372-81 (2006) doi:10.1016/j.micinf.2005.12.018
  Mudgett MB. New insights to the function of phytopathogenic bacterial type III effectors in plants. Annu Rev Plant Biol 56:509-31 (2005) doi:10.1146/annurev.arplant.56.032604.144218
  Ma W and Berkowitz GA. The grateful dead: calcium and cell death in plant innate immunity. Cell Microbiol 9:2571-85 (2007) doi:10.1111/j.1462-5822.2007.01031.x
  Schulze-Lefert P. Plant immunity: the origami of receptor activation. Curr Biol 14:R22-4 (2004) doi:10.1016/j.cub.2003.12.017
  Van der Biezen EA and Jones JD. Plant disease-resistance proteins and the gene-for-gene concept. Trends Biochem Sci 23:454-6 (1998) PMID:9868361
  Abramovitch RB et al. Bacterial elicitation and evasion of plant innate immunity. Nat Rev Mol Cell Biol 7:601-11 (2006) doi:10.1038/nrm1984
  PubMed ids linked to this entry: 11459065, 11875555, 14711430, 15862106, 15922649, 16497589, 16677430, 16697674, 16936700, 17108957, 17451411, 17714518, 17876517, 18206360, 19423812, 19748302, 19794842, 9868361
